Doxorubicin
Oryctolagus cuniculus, Comparative Toxicogenomics Database, MeSH D004317

Doxorubicin results in increased expression of protein:
- MMP1, MMP2, MMP9, TIMP3 (PMID 17609194)

Doxorubicin results in decreased expression of mRNA:
- ATP2A2 (PMID 12656353)
- RYR2 (PMID 16244372)

Doxorubicin results in decreased expression of protein:
- ATP2A2, RYR2 (PMID 16244372)

Doxorubicin results in decreased activity of protein:
- ATP2A2 (PMID 12656353)

Doxorubicin results in increased activity of protein:
- CASP3 (PMID 15482374)

Interactions in context:
- AKT1 protein affects the reaction [4,4'-Diisothiocyanostilbene-2,2'-Disulfonic Acid inhibits the reaction [Doxorubicin results in increased activity of CASP3 protein]] (PMID 18164246)
- 2-(4-morpholinyl)-8-phenyl-4H-1-benzopyran-4-one inhibits the reaction [4,4'-Diisothiocyanostilbene-2,2'-Disulfonic Acid inhibits the reaction [Doxorubicin results in increased expression of ANXA5 protein]] (PMID 18164246)
- 4,4'-Diisothiocyanostilbene-2,2'-Disulfonic Acid inhibits the reaction [Doxorubicin results in increased expression of ANXA5 protein] (PMID 18164246)
- MK 473 inhibits the reaction [Doxorubicin results in increased expression of ANXA5 protein] (PMID 18164246)
- Wortmannin inhibits the reaction [4,4'-Diisothiocyanostilbene-2,2'-Disulfonic Acid inhibits the reaction [Doxorubicin results in increased expression of ANXA5 protein]] (PMID 18164246)
- Taurine inhibits the reaction [Doxorubicin results in decreased expression of ATP2A2 mRNA] (PMID 12656353)
- 2-(2-amino-3-methoxyphenyl)-4H-1-benzopyran-4-one inhibits the reaction [4,4'-Diisothiocyanostilbene-2,2'-Disulfonic Acid inhibits the reaction [Doxorubicin results in increased activity of CASP3 protein]] (PMID 18164246)
- 2-(4-morpholinyl)-8-phenyl-4H-1-benzopyran-4-one inhibits the reaction [4,4'-Diisothiocyanostilbene-2,2'-Disulfonic Acid inhibits the reaction [Doxorubicin results in increased activity of CASP3 protein]] (PMID 18164246)
- 4,4'-Diisothiocyanostilbene-2,2'-Disulfonic Acid inhibits the reaction [Doxorubicin results in increased activity of CASP3 protein] (PMID 18164246)
- 5-nitro-2-(3-phenylpropylamino)benzoic acid inhibits the reaction [Doxorubicin results in increased activity of CASP3 protein] (PMID 15482374)
- MK 473 inhibits the reaction [Doxorubicin results in increased activity of CASP3 protein] (PMID 15482374, 18164246)
- Wortmannin inhibits the reaction [4,4'-Diisothiocyanostilbene-2,2'-Disulfonic Acid inhibits the reaction [Doxorubicin results in increased activity of CASP3 protein]] (PMID 18164246)
- [pyridoxal isonicotinoyl hydrazone co-treated with Doxorubicin] results in increased activity of CYP1A1 protein (PMID 15588138)
- [salicylaldehyde isonicotinoyl hydrazone co-treated with Doxorubicin] results in increased activity of CYP1A1 protein (PMID 15588138)
- [pyridoxal isonicotinoyl hydrazone co-treated with Doxorubicin] results in increased activity of CYP1A2 protein (PMID 15588138)
- [salicylaldehyde isonicotinoyl hydrazone co-treated with Doxorubicin] results in increased activity of CYP1A2 protein (PMID 15588138)
- Doxorubicin inhibits the reaction [Mechlorethamine results in increased expression of MMP9 protein] (PMID 29174984)
- Doxorubicin inhibits the reaction [Mechlorethamine results in increased expression of PTGS2 protein] (PMID 29174984)
- Doxorubicin inhibits the reaction [Ryanodine binds to RYR2 protein] (PMID 16244372)
- Doxorubicin inhibits the reaction [Mechlorethamine results in increased expression of VEGFA protein] (PMID 29174984)

Effects on cell and tissue processes:
- Doxorubicin inhibits the reaction [Mechlorethamine results in increased apoptotic process], in Cornea, Epithelial Cells (PMID 29174984)
